MNXR137478: Cis-double-bond-2-for-alpha-meroacid

Reaction: cis-21-C38oyl-ACP (MNXM10981) + Malonyl-acyl-carrierprotein- (MNXM731940) + NADPH (MNXM738702) = cis-21-cis-37--C38oyl-ACP (MNXM10982) + CO2 (MNXM13) + NADP(+) (MNXM5) + ACP (MNXM740696) + H2O (WATER)
Not balanced or not checked.
Compounds:
- cis-21-C38oyl-ACP (MNXM10981; seedM:cpd16925)
- Malonyl-acyl-carrierprotein- (MNXM731940; seedM:cpd11492)
- NADPH (MNXM738702; chebi:57783), C21H26N7O17P3, charge -4, SMILES NC(=O)C1=CN([C@@H]2O[C@H](COP(=O)([O-])OP(=O)([O-])OC[C@H]3O[C@@H](N4C=NC5=C4N=CN=C5N)[C@H](OP(=O)([O-])[O-])[C@@H]3O)[C@@H](O)[C@H]2O)C=CC1
- cis-21-cis-37--C38oyl-ACP (MNXM10982; seedM:cpd16923)
- CO2 (MNXM13; chebi:16526), CO2, charge 0, SMILES O=C=O
- NADP(+) (MNXM5; chebi:58349), C21H25N7O17P3, charge -3, SMILES NC(=O)C1=CC=C[N+]([C@@H]2O[C@H](COP(=O)([O-])OP(=O)([O-])OC[C@H]3O[C@@H](N4C=NC5=C4N=CN=C5N)[C@H](OP(=O)([O-])[O-])[C@@H]3O)[C@@H](O)[C@H]2O)=C1
- ACP (MNXM740696; seedM:cpd11493)
- H2O (WATER; mnx:WATER), H2O, charge 0, SMILES [H]O[H]

The same reaction in each source database:
- ModelSEED rxn13434 (Cis-double-bond-2-for-alpha-meroacid; CDB2AMER): NADPH + H+ + Malonyl-acyl-carrierprotein- + cis-21-C38oyl-ACP = H2O + NADP + CO2 + ACP + cis-21-cis-37--C38oyl-ACP
